Pathway: ferrichrome biosynthesis
Organism: Aspergillus fumigatus (strain ATCC MYA-4609 / CBS 101355 / FGSC A1100 / Af293) (Neosartorya fumigata)

Class: Siderophore biosynthesis

Member: L-ornithine N(5)-monooxygenase, gene sidA, UniProt E9QYP0, EC 1.14.13.196
  L-ornithine + NADPH + O2 = N(5)-hydroxy-L-ornithine + NADP(+) + H2O [RHEA:41508] PMID:20614882, PMID:20650894
  L-ornithine + NADH + O2 = N(5)-hydroxy-L-ornithine + NAD(+) + H2O [RHEA:41512] PMID:20614882, PMID:20650894
  Cofactors: FAD
  Evidence for the pathway: experimental (PMID:15504822, PMID:16113265, PMID:17845073, PMID:20614882, PMID:20650894, PMID:22465572)
